Relations of Homo sapiens NLRP4 in Comparative Toxicogenomics Database, through Pathway Commons
Pathway Commons computed the links between genes from records about chemicals. Many just mean that two genes share a chemical or a treatment in the cited papers.

NLRP4 is affected by CGP 52608 [PMID 28238834]; N(alpha)-methyl-L-tryptophan [PMID 31054353]; permethrin [PMID 37047231]; propanal [PMID 26079696].
NLRP4 is in a complex with RORA.